A drug

Properties
- Source: Swertia japonica
- Component: Swertiamarin, Sweroside, Gentiopicroside, Amarogentin, Amaroswerin, Swertianin, Swertianolin, Bellidifolin, Norswertianin, Methylswertianin, Swertianolin, Oleanolic acid, Swertisin, Swertiajaponin, Isovitexin, Desmethylbellidifolin, Methylbellidiforin, Homoorientin

Efficacy
- Stomachic, Gastric secretion accelerator

Name of this drug: Swertia herb (JP18)
KEGG drug D04385
Also called: Powdered swertia herb (JP18); Swertia (TN)

Classification
- Therapeutic category of drugs in Japan > 5  Crude drugs and Chinese medicine formulations > 51  Crude drugs > 510  Crude drugs > 5100  Crude drugs
- Classification of Japanese OTC drugs > Agents for digestive organs > 11 Stomachics
- Classification of Japanese OTC drugs > Agents for digestive organs > 16 Antidiarrheals
- Risk category of Japanese OTC drugs > Third-class OTC drugs > Crude drugs > Swertia herb
- Crude drugs > Dicot plants: asterids > Gentianaceae (gentian family)
- Drugs listed in the Japanese Pharmacopoeia > Crude drugs

Comment
- Gentianaceae (gentian family) Swertia japonica herb (flower season)
- Major component: Swertiamarin
- Therapeutic category: 5100
- Product: D04385<JP>
- Product (mixture): D04391<JP>

Cross-references
- PubChem: 17398084
- » Japanese version   » Back
